# Freeze-dried BCG for intravesical use
KEGG drug D06466
Also called: Immunobladder (TN); Tice BCG (TN)

Efficacy:
Antineoplastic

Classification:
Anatomical Therapeutic Chemical (ATC) classification > L ANTINEOPLASTIC AND IMMUNOMODULATING AGENTS > L03 IMMUNOSTIMULANTS > L03A IMMUNOSTIMULANTS > L03AX Other immunostimulants > L03AX03 BCG vaccine
Therapeutic category of drugs in Japan > 6  Agents against pathologic organisms and parasites > 63  Biological preparations > 639  Miscellaneous > 6391  Antiallergic preparations with tubercle bacilli
New drug approvals in Japan [br08318.html] > Drugs with new active ingredients

Comment:
Therapeutic category: 6391
ATC code: L03AX03
Chemical structure group: DG00738
Product (DG00738): D03063<JP/US> D06466<JP/US>

Cross-references:
PubChem: 47208122
